Organism: Homo sapiens
Source: CollecTRI2
Regulator class: transcription cofactor
Content: signed links from curated resources and from text mining of abstracts (ExTRI2); counts in brackets are statements of an increase or a decrease

Activated targets (15):
- CCND1 (cyclin D1): ExTRI2; PMID 32014444
- CDH2 (cadherin 2): ExTRI2 (2 up, 0 down); PMID 32014444, 30519104
- CDK4 (cyclin dependent kinase 4): ExTRI2; PMID 32014444
- CTNNB1 (catenin beta 1): ExTRI2; PMID 32014444
- E2F1 (E2F transcription factor 1): ExTRI2 (2 up, 0 down); PMID 28972179, 31262817
- EHMT2 (euchromatic histone lysine methyltransferase 2): ExTRI2 (5 up, 0 down); PMID 34383386
- EIF4G2 (eukaryotic translation initiation factor 4 gamma 2): ExTRI2 (5 up, 0 down); PMID 37782223
- FOXD1 (forkhead box D1): ExTRI2; PMID 37906341
- KCNA2 (potassium voltage-gated channel subfamily A member 2): ExTRI2 (2 up, 0 down); PMID 34383386
- MMP9 (matrix metallopeptidase 9): ExTRI2; PMID 32014444
- MYC (MYC proto-oncogene, bHLH transcription factor): ExTRI2; PMID 32014444
- RHOA (ras homolog family member A): ExTRI2; PMID 32014444
- RHOC (ras homolog family member C): ExTRI2; PMID 32014444
- SNAI1 (snail family transcriptional repressor 1): ExTRI2; PMID 30519104
- VIM (vimentin): ExTRI2; PMID 30519104

Repressed targets (11):
- CDH1 (cadherin 1): ExTRI2 (0 up, 2 down); PMID 30519104, 32014444
- DCTN6 (dynactin subunit 6): ExTRI2; PMID 32014444
- FOS (Fos proto-oncogene, AP-1 transcription factor subunit): ExTRI2; PMID 35941292
- FOSB (FosB proto-oncogene, AP-1 transcription factor subunit): ExTRI2; PMID 35941292
- HERC4 (HECT and RLD domain containing E3 ubiquitin protein ligase 4): ExTRI2; PMID 35941292
- IFI44 (interferon induced protein 44): ExTRI2; PMID 35941292
- IFIT1 (interferon induced protein with tetratricopeptide repeats 1): ExTRI2; PMID 35941292
- IFIT2 (interferon induced protein with tetratricopeptide repeats 2): ExTRI2; PMID 35941292
- OASL (2'-5'-oligoadenylate synthetase like): ExTRI2; PMID 35941292
- RHOB (ras homolog family member B): ExTRI2; PMID 32014444
- TP53 (tumor protein p53): ExTRI2 (0 up, 2 down); PMID 36952348

Targets with no sign in the literature, given a positive sign by the database's default rules (9):
- ANXA1 (annexin A1): ExTRI2; PMID 28379492
- ASIP (agouti signaling protein): ExTRI2; PMID 33312686
- EIF2S2 (eukaryotic translation initiation factor 2 subunit beta): ExTRI2; PMID 33312686
- IDE (insulin degrading enzyme): ExTRI2; PMID 36010613
- MIR483 (microRNA 483): ExTRI2; PMID 33219048
- MIR676 (microRNA 676): ExTRI2; PMID 33219048
- MIR877 (microRNA 877): ExTRI2; PMID 33219048
- MTA1 (metastasis associated 1): ExTRI2; PMID 35490918
- SREBF2 (sterol regulatory element binding transcription factor 2): ExTRI2; PMID 32080181

Regulator: RALY (RALY heterogeneous nuclear ribonucleoprotein)
